Cellulose (part 2 of 17)
Mus musculus, Comparative Toxicogenomics Database, MeSH D002482

- [perfluorooctane sulfonic acid co-treated with Cellulose] results in decreased expression of APOC3 mRNA (PMID 36331819)
- [perfluorooctane sulfonic acid co-treated with Cellulose] results in decreased expression of APOF mRNA (PMID 36331819)
- [perfluorooctane sulfonic acid co-treated with Cellulose] results in decreased expression of APOH mRNA (PMID 36331819)
- [perfluorooctane sulfonic acid co-treated with Cellulose] results in decreased expression of APOL9A mRNA (PMID 36331819)
- [perfluorooctane sulfonic acid co-treated with Cellulose] results in decreased expression of APOM mRNA (PMID 36331819)
- [perfluorooctane sulfonic acid co-treated with Cellulose] results in decreased expression of APON mRNA (PMID 36331819)
- [perfluorooctane sulfonic acid co-treated with Cellulose] results in increased expression of APOO mRNA (PMID 36331819)
- [perfluorooctane sulfonic acid co-treated with Cellulose] results in increased expression of APOOL mRNA (PMID 36331819)
- [perfluorooctane sulfonic acid co-treated with Cellulose] results in increased expression of APP mRNA (PMID 36331819)
- [perfluorooctane sulfonic acid co-treated with Cellulose] results in decreased expression of APPL1 mRNA (PMID 36331819)
- [perfluorooctane sulfonic acid co-treated with Cellulose] results in increased expression of APRT mRNA (PMID 36331819)
- [perfluorooctane sulfonic acid co-treated with Cellulose] results in increased expression of APTX mRNA (PMID 36331819)
- [perfluorooctane sulfonic acid co-treated with Cellulose] results in decreased expression of AQP1 mRNA (PMID 36331819)
- [perfluorooctane sulfonic acid co-treated with Cellulose] results in increased expression of AQP3 mRNA (PMID 36331819)
- [perfluorooctane sulfonic acid co-treated with Cellulose] results in increased expression of AQP7 mRNA (PMID 36331819)
- [perfluorooctane sulfonic acid co-treated with Cellulose] results in decreased expression of AQP9 mRNA (PMID 36331819)
- [perfluorooctane sulfonic acid co-treated with Cellulose] results in decreased expression of ARAP1 mRNA (PMID 36331819)
- [perfluorooctane sulfonic acid co-treated with Cellulose] results in increased expression of AREG mRNA (PMID 36331819)
- [perfluorooctane sulfonic acid co-treated with Cellulose] results in decreased expression of ARFGAP2 mRNA (PMID 36331819)
- [perfluorooctane sulfonic acid co-treated with Cellulose] results in increased expression of ARFGAP3 mRNA (PMID 36331819)
- [perfluorooctane sulfonic acid co-treated with Cellulose] results in decreased expression of ARGLU1 mRNA (PMID 36331819)
- [perfluorooctane sulfonic acid co-treated with Cellulose] results in increased expression of ARHGAP15OS mRNA (PMID 36331819)
- [perfluorooctane sulfonic acid co-treated with Cellulose] results in increased expression of ARHGAP22 mRNA (PMID 36331819)
- [perfluorooctane sulfonic acid co-treated with Cellulose] results in decreased expression of ARHGAP23 mRNA (PMID 36331819)
- [perfluorooctane sulfonic acid co-treated with Cellulose] results in increased expression of ARHGAP25 mRNA (PMID 36331819)
- [perfluorooctane sulfonic acid co-treated with Cellulose] results in decreased expression of ARHGAP26 mRNA (PMID 36331819)
- [perfluorooctane sulfonic acid co-treated with Cellulose] results in increased expression of ARHGAP27 mRNA (PMID 36331819)
- [perfluorooctane sulfonic acid co-treated with Cellulose] results in decreased expression of ARHGAP29 mRNA (PMID 36331819)
- [perfluorooctane sulfonic acid co-treated with Cellulose] results in decreased expression of ARHGAP35 mRNA (PMID 36331819)
- [perfluorooctane sulfonic acid co-treated with Cellulose] results in decreased expression of ARHGAP42 mRNA (PMID 36331819)
- [perfluorooctane sulfonic acid co-treated with Cellulose] results in increased expression of ARHGDIA mRNA (PMID 36331819)
- [perfluorooctane sulfonic acid co-treated with Cellulose] results in decreased expression of ARHGEF10L mRNA (PMID 36331819)
- [perfluorooctane sulfonic acid co-treated with Cellulose] results in increased expression of ARHGEF16 mRNA (PMID 36331819)
- [perfluorooctane sulfonic acid co-treated with Cellulose] results in decreased expression of ARHGEF19 mRNA (PMID 36331819)
- [perfluorooctane sulfonic acid co-treated with Cellulose] results in increased expression of ARHGEF2 mRNA (PMID 36331819)
- [perfluorooctane sulfonic acid co-treated with Cellulose] results in decreased expression of ARHGEF26 mRNA (PMID 36331819)
- [perfluorooctane sulfonic acid co-treated with Cellulose] results in increased expression of ARHGEF39 mRNA (PMID 36331819)
- [perfluorooctane sulfonic acid co-treated with Cellulose] results in increased expression of ARHGEF5 mRNA (PMID 36331819)
- [perfluorooctane sulfonic acid co-treated with Cellulose] results in increased expression of ARHGEF7 mRNA (PMID 36331819)
- [perfluorooctane sulfonic acid co-treated with Cellulose] results in decreased expression of ARID1A mRNA (PMID 36331819)
- [perfluorooctane sulfonic acid co-treated with Cellulose] results in decreased expression of ARID3A mRNA (PMID 36331819)
- [perfluorooctane sulfonic acid co-treated with Cellulose] results in decreased expression of ARID3B mRNA (PMID 36331819)
- [perfluorooctane sulfonic acid co-treated with Cellulose] results in decreased expression of ARIH2 mRNA (PMID 36331819)
- [perfluorooctane sulfonic acid co-treated with Cellulose] results in decreased expression of ARL1 mRNA (PMID 36331819)
- [perfluorooctane sulfonic acid co-treated with Cellulose] results in increased expression of ARL14EP mRNA (PMID 36331819)
- [perfluorooctane sulfonic acid co-treated with Cellulose] results in decreased expression of ARL15 mRNA (PMID 36331819)
- [perfluorooctane sulfonic acid co-treated with Cellulose] results in decreased expression of ARL4A mRNA (PMID 36331819)
- [perfluorooctane sulfonic acid co-treated with Cellulose] results in decreased expression of ARL5A mRNA (PMID 36331819)
- [perfluorooctane sulfonic acid co-treated with Cellulose] results in decreased expression of ARL5B mRNA (PMID 36331819)
- [perfluorooctane sulfonic acid co-treated with Cellulose] results in increased expression of ARL8A mRNA (PMID 36331819)
- [perfluorooctane sulfonic acid co-treated with Cellulose] results in decreased expression of ARMC1 mRNA (PMID 36331819)
- [perfluorooctane sulfonic acid co-treated with Cellulose] results in increased expression of ARMC10 mRNA (PMID 36331819)
- [perfluorooctane sulfonic acid co-treated with Cellulose] results in increased expression of ARMC9 mRNA (PMID 36331819)
- [perfluorooctane sulfonic acid co-treated with Cellulose] results in decreased expression of ARMCX3 mRNA (PMID 36331819)
- [perfluorooctane sulfonic acid co-treated with Cellulose] results in decreased expression of ARNT mRNA (PMID 36331819)
- [perfluorooctane sulfonic acid co-treated with Cellulose] results in decreased expression of ARNTL mRNA (PMID 36331819)
- [perfluorooctane sulfonic acid co-treated with Cellulose] results in decreased expression of ARPC1A mRNA (PMID 36331819)
- [perfluorooctane sulfonic acid co-treated with Cellulose] results in increased expression of ARPC2 mRNA (PMID 36331819)
- [perfluorooctane sulfonic acid co-treated with Cellulose] results in decreased expression of ARPC5 mRNA (PMID 36331819)
- [perfluorooctane sulfonic acid co-treated with Cellulose] results in increased expression of ARPIN mRNA (PMID 36331819)
- [perfluorooctane sulfonic acid co-treated with Cellulose] results in increased expression of ARPP19 mRNA (PMID 36331819)
- [perfluorooctane sulfonic acid co-treated with Cellulose] results in increased expression of ARRDC2 mRNA (PMID 36331819)
- [perfluorooctane sulfonic acid co-treated with Cellulose] results in decreased expression of ARRDC3 mRNA (PMID 36331819)
- [perfluorooctane sulfonic acid co-treated with Cellulose] results in decreased expression of ARSG mRNA (PMID 36331819)
- [perfluorooctane sulfonic acid co-treated with Cellulose] results in increased expression of ARSK mRNA (PMID 36331819)
- [perfluorooctane sulfonic acid co-treated with Cellulose] results in decreased expression of AS3MT mRNA (PMID 36331819)
- [perfluorooctane sulfonic acid co-treated with Cellulose] results in decreased expression of ASB13 mRNA (PMID 36331819)
- [perfluorooctane sulfonic acid co-treated with Cellulose] results in increased expression of ASB16 mRNA (PMID 36331819)
- [perfluorooctane sulfonic acid co-treated with Cellulose] results in decreased expression of ASB7 mRNA (PMID 36331819)
- [perfluorooctane sulfonic acid co-treated with Cellulose] results in increased expression of ASCC1 mRNA (PMID 36331819)
- [perfluorooctane sulfonic acid co-treated with Cellulose] results in increased expression of ASNS mRNA (PMID 36331819)
- [perfluorooctane sulfonic acid co-treated with Cellulose] results in decreased expression of ASPDH mRNA (PMID 36331819)
- [perfluorooctane sulfonic acid co-treated with Cellulose] results in decreased expression of ASPG mRNA (PMID 36331819)
- [perfluorooctane sulfonic acid co-treated with Cellulose] results in increased expression of ASRGL1 mRNA (PMID 36331819)
- [perfluorooctane sulfonic acid co-treated with Cellulose] results in decreased expression of ASS1 mRNA (PMID 36331819)
- [perfluorooctane sulfonic acid co-treated with Cellulose] results in decreased expression of ATAD2B mRNA (PMID 36331819)
- [perfluorooctane sulfonic acid co-treated with Cellulose] results in increased expression of ATAD3A mRNA (PMID 36331819)
- [perfluorooctane sulfonic acid co-treated with Cellulose] results in decreased expression of ATAT1 mRNA (PMID 36331819)
- [perfluorooctane sulfonic acid co-treated with Cellulose] results in increased expression of ATF3 mRNA (PMID 36331819)
- [perfluorooctane sulfonic acid co-treated with Cellulose] results in decreased expression of ATF5 mRNA (PMID 36331819)
- [perfluorooctane sulfonic acid co-treated with Cellulose] results in decreased expression of ATF6 mRNA (PMID 36331819)
- [perfluorooctane sulfonic acid co-treated with Cellulose] results in decreased expression of ATG101 mRNA (PMID 36331819)
- [perfluorooctane sulfonic acid co-treated with Cellulose] results in decreased expression of ATG16L1 mRNA (PMID 36331819)
- [perfluorooctane sulfonic acid co-treated with Cellulose] results in decreased expression of ATG4B mRNA (PMID 36331819)
- [perfluorooctane sulfonic acid co-treated with Cellulose] results in increased expression of ATG7 mRNA (PMID 36331819)
- [perfluorooctane sulfonic acid co-treated with Cellulose] results in decreased expression of ATG9A mRNA (PMID 36331819)
- [perfluorooctane sulfonic acid co-treated with Cellulose] results in increased expression of ATIC mRNA (PMID 36331819)
- [perfluorooctane sulfonic acid co-treated with Cellulose] results in decreased expression of ATL2 mRNA (PMID 36331819)
- [perfluorooctane sulfonic acid co-treated with Cellulose] results in decreased expression of ATM mRNA (PMID 36331819)
- [perfluorooctane sulfonic acid co-treated with Cellulose] results in increased expression of ATOSB mRNA (PMID 36331819)
- [perfluorooctane sulfonic acid co-treated with Cellulose] results in increased expression of ATOX1 mRNA (PMID 36331819)
- [perfluorooctane sulfonic acid co-treated with Cellulose] results in decreased expression of ATP11C mRNA (PMID 36331819)
- [perfluorooctane sulfonic acid co-treated with Cellulose] results in decreased expression of ATP13A3 mRNA (PMID 36331819)
- [perfluorooctane sulfonic acid co-treated with Cellulose] results in decreased expression of ATP1B3 mRNA (PMID 36331819)
- [perfluorooctane sulfonic acid co-treated with Cellulose] results in decreased expression of ATP2A2 mRNA (PMID 36331819)
- [perfluorooctane sulfonic acid co-treated with Cellulose] results in decreased expression of ATP2B1 mRNA (PMID 36331819)
- [perfluorooctane sulfonic acid co-treated with Cellulose] results in decreased expression of ATP2C1 mRNA (PMID 36331819)
- [perfluorooctane sulfonic acid co-treated with Cellulose] results in increased expression of ATP5IF1 mRNA (PMID 36331819)
- [perfluorooctane sulfonic acid co-treated with Cellulose] results in increased expression of ATP5MC1 mRNA (PMID 36331819)
- [perfluorooctane sulfonic acid co-treated with Cellulose] results in increased expression of ATP5MJ mRNA (PMID 36331819)
- [perfluorooctane sulfonic acid co-treated with Cellulose] results in increased expression of ATP5S mRNA (PMID 36331819)
- [perfluorooctane sulfonic acid co-treated with Cellulose] results in decreased expression of ATP6V0A4 mRNA (PMID 36331819)
- [perfluorooctane sulfonic acid co-treated with Cellulose] results in increased expression of ATP6V0D2 mRNA (PMID 36331819)
- [perfluorooctane sulfonic acid co-treated with Cellulose] results in increased expression of ATP6V0E mRNA (PMID 36331819)
- [perfluorooctane sulfonic acid co-treated with Cellulose] results in increased expression of ATP6V1E1 mRNA (PMID 36331819)
- [perfluorooctane sulfonic acid co-treated with Cellulose] results in increased expression of ATP6V1H mRNA (PMID 36331819)
- [perfluorooctane sulfonic acid co-treated with Cellulose] results in decreased expression of ATP8B4 mRNA (PMID 36331819)
- [perfluorooctane sulfonic acid co-treated with Cellulose] results in increased expression of ATP9A mRNA (PMID 36331819)
- [perfluorooctane sulfonic acid co-treated with Cellulose] results in decreased expression of ATRN mRNA (PMID 36331819)
- [perfluorooctane sulfonic acid co-treated with Cellulose] results in decreased expression of ATRNL1 mRNA (PMID 36331819)
- [perfluorooctane sulfonic acid co-treated with Cellulose] results in decreased expression of ATXN1 mRNA (PMID 36331819)
- [perfluorooctane sulfonic acid co-treated with Cellulose] results in increased expression of ATXN10 mRNA (PMID 36331819)
- [perfluorooctane sulfonic acid co-treated with Cellulose] results in decreased expression of ATXN1L mRNA (PMID 36331819)
- [perfluorooctane sulfonic acid co-treated with Cellulose] results in decreased expression of ATXN2 mRNA (PMID 36331819)
- [perfluorooctane sulfonic acid co-treated with Cellulose] results in decreased expression of ATXN7L3B mRNA (PMID 36331819)
- [perfluorooctane sulfonic acid co-treated with Cellulose] results in increased expression of AUH mRNA (PMID 36331819)
- [perfluorooctane sulfonic acid co-treated with Cellulose] results in increased expression of AURKB mRNA (PMID 36331819)
- [perfluorooctane sulfonic acid co-treated with Cellulose] results in decreased expression of AVPR1A mRNA (PMID 36331819)
- [perfluorooctane sulfonic acid co-treated with Cellulose] results in decreased expression of AXIN2 mRNA (PMID 36331819)
- [perfluorooctane sulfonic acid co-treated with Cellulose] results in decreased expression of AZIN1 mRNA (PMID 36331819)
- [perfluorooctane sulfonic acid co-treated with Cellulose] results in increased expression of AZIN2 mRNA (PMID 36331819)
- [perfluorooctane sulfonic acid co-treated with Cellulose] results in decreased expression of B3GALT1 mRNA (PMID 36331819)
- [perfluorooctane sulfonic acid co-treated with Cellulose] results in decreased expression of B3GAT3 mRNA (PMID 36331819)
- [perfluorooctane sulfonic acid co-treated with Cellulose] results in decreased expression of B3GNT2 mRNA (PMID 36331819)
- [perfluorooctane sulfonic acid co-treated with Cellulose] results in decreased expression of B4GALNT1 mRNA (PMID 36331819)
- [perfluorooctane sulfonic acid co-treated with Cellulose] results in decreased expression of B4GALT1 mRNA (PMID 36331819)
- [perfluorooctane sulfonic acid co-treated with Cellulose] results in increased expression of B4GALT5 mRNA (PMID 36331819)
- [perfluorooctane sulfonic acid co-treated with Cellulose] results in increased expression of B4GALT6 mRNA (PMID 36331819)
- [perfluorooctane sulfonic acid co-treated with Cellulose] results in decreased expression of B4GALT7 mRNA (PMID 36331819)
- [perfluorooctane sulfonic acid co-treated with Cellulose] results in decreased expression of BAAT mRNA (PMID 36331819)
- [perfluorooctane sulfonic acid co-treated with Cellulose] results in decreased expression of BACE1 mRNA (PMID 36331819)
- [perfluorooctane sulfonic acid co-treated with Cellulose] results in decreased expression of BAG4 mRNA (PMID 36331819)
- [perfluorooctane sulfonic acid co-treated with Cellulose] results in decreased expression of BAHCC1 mRNA (PMID 36331819)
- [perfluorooctane sulfonic acid co-treated with Cellulose] results in increased expression of BAK1 mRNA (PMID 36331819)
- [perfluorooctane sulfonic acid co-treated with Cellulose] results in increased expression of BANF1 mRNA (PMID 36331819)
- [perfluorooctane sulfonic acid co-treated with Cellulose] results in decreased expression of BANP mRNA (PMID 36331819)
- [perfluorooctane sulfonic acid co-treated with Cellulose] results in decreased expression of BARX1 mRNA (PMID 36331819)
- [perfluorooctane sulfonic acid co-treated with Cellulose] results in increased expression of BAX mRNA (PMID 36331819)
- [perfluorooctane sulfonic acid co-treated with Cellulose] results in decreased expression of BBOX1 mRNA (PMID 36331819)
- [perfluorooctane sulfonic acid co-treated with Cellulose] results in increased expression of BCAP31 mRNA (PMID 36331819)
- [perfluorooctane sulfonic acid co-treated with Cellulose] results in decreased expression of BCAT2 mRNA (PMID 36331819)
- [perfluorooctane sulfonic acid co-treated with Cellulose] results in decreased expression of BCDIN3D mRNA (PMID 36331819)
- [perfluorooctane sulfonic acid co-treated with Cellulose] results in increased expression of BCL10 mRNA (PMID 36331819)
- [perfluorooctane sulfonic acid co-treated with Cellulose] results in increased expression of BCL2A1A mRNA (PMID 36331819)
- [perfluorooctane sulfonic acid co-treated with Cellulose] results in increased expression of BCL2A1D mRNA (PMID 36331819)
- [perfluorooctane sulfonic acid co-treated with Cellulose] results in decreased expression of BCL2L1 mRNA (PMID 36331819)
- [perfluorooctane sulfonic acid co-treated with Cellulose] results in decreased expression of BCL2L14 mRNA (PMID 36331819)
- [perfluorooctane sulfonic acid co-treated with Cellulose] results in decreased expression of BCL2L2 mRNA (PMID 36331819)
- [perfluorooctane sulfonic acid co-treated with Cellulose] results in decreased expression of BCL7A mRNA (PMID 36331819)
- [perfluorooctane sulfonic acid co-treated with Cellulose] results in decreased expression of BCL9L mRNA (PMID 36331819)
- [perfluorooctane sulfonic acid co-treated with Cellulose] results in decreased expression of BCO1 mRNA (PMID 36331819)
- [perfluorooctane sulfonic acid co-treated with Cellulose] results in increased expression of BCS1L mRNA (PMID 36331819)
- [perfluorooctane sulfonic acid co-treated with Cellulose] results in decreased expression of BDH1 mRNA (PMID 36331819)
- [perfluorooctane sulfonic acid co-treated with Cellulose] results in decreased expression of BDP1 mRNA (PMID 36331819)
- [perfluorooctane sulfonic acid co-treated with Cellulose] results in decreased expression of BECN1 mRNA (PMID 36331819)
- [perfluorooctane sulfonic acid co-treated with Cellulose] results in increased expression of BEX4 mRNA (PMID 36331819)
- [perfluorooctane sulfonic acid co-treated with Cellulose] results in increased expression of BHLHB9 mRNA (PMID 36331819)
- [perfluorooctane sulfonic acid co-treated with Cellulose] results in decreased expression of BHMT mRNA (PMID 36331819)
- [perfluorooctane sulfonic acid co-treated with Cellulose] results in decreased expression of BHMT2 mRNA (PMID 36331819)
- [perfluorooctane sulfonic acid co-treated with Cellulose] results in decreased expression of BHMT-PS1 mRNA (PMID 36331819)
- [perfluorooctane sulfonic acid co-treated with Cellulose] results in decreased expression of BICRA mRNA (PMID 36331819)
- [perfluorooctane sulfonic acid co-treated with Cellulose] results in increased expression of BID mRNA (PMID 36331819)
- [perfluorooctane sulfonic acid co-treated with Cellulose] results in increased expression of BIN1 mRNA (PMID 36331819)
- [perfluorooctane sulfonic acid co-treated with Cellulose] results in increased expression of BIRC5 mRNA (PMID 36331819)
- [perfluorooctane sulfonic acid co-treated with Cellulose] results in increased expression of BLVRB mRNA (PMID 36331819)
- [perfluorooctane sulfonic acid co-treated with Cellulose] results in decreased expression of BMF mRNA (PMID 36331819)
- [perfluorooctane sulfonic acid co-treated with Cellulose] results in decreased expression of BMP1 mRNA (PMID 36331819)
- [perfluorooctane sulfonic acid co-treated with Cellulose] results in increased expression of BMP8B mRNA (PMID 36331819)
- [perfluorooctane sulfonic acid co-treated with Cellulose] results in increased expression of BMPER mRNA (PMID 36331819)
- [perfluorooctane sulfonic acid co-treated with Cellulose] results in increased expression of BOC mRNA (PMID 36331819)
- [perfluorooctane sulfonic acid co-treated with Cellulose] results in increased expression of BOLA1 mRNA (PMID 36331819)
- [perfluorooctane sulfonic acid co-treated with Cellulose] results in increased expression of BOLA3 mRNA (PMID 36331819)
- [perfluorooctane sulfonic acid co-treated with Cellulose] results in decreased expression of BORA mRNA (PMID 36331819)
- [perfluorooctane sulfonic acid co-treated with Cellulose] results in increased expression of BPHL mRNA (PMID 36331819)
- [perfluorooctane sulfonic acid co-treated with Cellulose] results in increased expression of BPNT1 mRNA (PMID 36331819)
- [perfluorooctane sulfonic acid co-treated with Cellulose] results in increased expression of BPTF mRNA (PMID 36331819)
- [perfluorooctane sulfonic acid co-treated with Cellulose] results in decreased expression of BRAP mRNA (PMID 36331819)
- [perfluorooctane sulfonic acid co-treated with Cellulose] results in decreased expression of BRD2 mRNA (PMID 36331819)
- [perfluorooctane sulfonic acid co-treated with Cellulose] results in decreased expression of BRD8 mRNA (PMID 36331819)
- [perfluorooctane sulfonic acid co-treated with Cellulose] results in increased expression of BRI3 mRNA (PMID 36331819)
- [perfluorooctane sulfonic acid co-treated with Cellulose] results in increased expression of BRI3BP mRNA (PMID 36331819)
- [perfluorooctane sulfonic acid co-treated with Cellulose] results in increased expression of BRIX1 mRNA (PMID 36331819)
- [perfluorooctane sulfonic acid co-treated with Cellulose] results in decreased expression of BROX mRNA (PMID 36331819)
- [perfluorooctane sulfonic acid co-treated with Cellulose] results in decreased expression of BRPF3 mRNA (PMID 36331819)
- [perfluorooctane sulfonic acid co-treated with Cellulose] results in increased expression of BSG mRNA (PMID 36331819)
- [perfluorooctane sulfonic acid co-treated with Cellulose] results in increased expression of BST2 mRNA (PMID 36331819)
- [perfluorooctane sulfonic acid co-treated with Cellulose] results in decreased expression of BTBD6 mRNA (PMID 36331819)
- [perfluorooctane sulfonic acid co-treated with Cellulose] results in increased expression of BTC mRNA (PMID 36331819)
- [perfluorooctane sulfonic acid co-treated with Cellulose] results in decreased expression of BTD mRNA (PMID 36331819)
- [perfluorooctane sulfonic acid co-treated with Cellulose] results in increased expression of BTF3 mRNA (PMID 36331819)
- [perfluorooctane sulfonic acid co-treated with Cellulose] results in increased expression of BUB1 mRNA (PMID 36331819)
- [perfluorooctane sulfonic acid co-treated with Cellulose] results in increased expression of BZW2 mRNA (PMID 36331819)
- [perfluorooctane sulfonic acid co-treated with Cellulose] results in increased expression of C1QA mRNA (PMID 36331819)
- [perfluorooctane sulfonic acid co-treated with Cellulose] results in increased expression of C1QB mRNA (PMID 36331819)
- [perfluorooctane sulfonic acid co-treated with Cellulose] results in increased expression of C1QBP mRNA (PMID 36331819)
- [perfluorooctane sulfonic acid co-treated with Cellulose] results in increased expression of C1QC mRNA (PMID 36331819)
- [perfluorooctane sulfonic acid co-treated with Cellulose] results in decreased expression of C1QTNF2 mRNA (PMID 36331819)
- [perfluorooctane sulfonic acid co-treated with Cellulose] results in increased expression of C1QTNF9 mRNA (PMID 36331819)
- [perfluorooctane sulfonic acid co-treated with Cellulose] results in decreased expression of C1RA mRNA (PMID 36331819)
- [perfluorooctane sulfonic acid co-treated with Cellulose] results in decreased expression of C1RL mRNA (PMID 36331819)
- [perfluorooctane sulfonic acid co-treated with Cellulose] results in decreased expression of C1S1 mRNA (PMID 36331819)
- [perfluorooctane sulfonic acid co-treated with Cellulose] results in increased expression of C2 mRNA (PMID 36331819)
- [perfluorooctane sulfonic acid co-treated with Cellulose] results in increased expression of C2CD2 mRNA (PMID 36331819)
- [perfluorooctane sulfonic acid co-treated with Cellulose] results in decreased expression of C2CD2L mRNA (PMID 36331819)
- [perfluorooctane sulfonic acid co-treated with Cellulose] results in increased expression of C3AR1 mRNA (PMID 36331819)
- [perfluorooctane sulfonic acid co-treated with Cellulose] results in decreased expression of C4B mRNA (PMID 36331819)
- [perfluorooctane sulfonic acid co-treated with Cellulose] results in decreased expression of C4BP mRNA (PMID 36331819)
- [perfluorooctane sulfonic acid co-treated with Cellulose] results in decreased expression of C6 mRNA (PMID 36331819)
- [perfluorooctane sulfonic acid co-treated with Cellulose] results in decreased expression of C8A mRNA (PMID 36331819)
- [perfluorooctane sulfonic acid co-treated with Cellulose] results in decreased expression of C8B mRNA (PMID 36331819)
- [perfluorooctane sulfonic acid co-treated with Cellulose] results in decreased expression of C8G mRNA (PMID 36331819)
- [perfluorooctane sulfonic acid co-treated with Cellulose] results in decreased expression of C9 mRNA (PMID 36331819)
- [perfluorooctane sulfonic acid co-treated with Cellulose] results in decreased expression of C9ORF72 mRNA (PMID 36331819)
- [perfluorooctane sulfonic acid co-treated with Cellulose] results in decreased expression of CAB39 mRNA (PMID 36331819)
- [perfluorooctane sulfonic acid co-treated with Cellulose] results in decreased expression of CAB39L mRNA (PMID 36331819)
- [perfluorooctane sulfonic acid co-treated with Cellulose] results in decreased expression of CABLES2 mRNA (PMID 36331819)
- [perfluorooctane sulfonic acid co-treated with Cellulose] results in decreased expression of CABYR mRNA (PMID 36331819)
- [perfluorooctane sulfonic acid co-treated with Cellulose] results in decreased expression of CACNB4 mRNA (PMID 36331819)
- [perfluorooctane sulfonic acid co-treated with Cellulose] results in increased expression of CACYBP mRNA (PMID 36331819)
- [perfluorooctane sulfonic acid co-treated with Cellulose] results in decreased expression of CADM4 mRNA (PMID 36331819)
- [perfluorooctane sulfonic acid co-treated with Cellulose] results in decreased expression of CADPS2 mRNA (PMID 36331819)
- [perfluorooctane sulfonic acid co-treated with Cellulose] results in decreased expression of CALB1 mRNA (PMID 36331819)
- [perfluorooctane sulfonic acid co-treated with Cellulose] results in decreased expression of CALD1 mRNA (PMID 36331819)
- [perfluorooctane sulfonic acid co-treated with Cellulose] results in increased expression of CALM3 mRNA (PMID 36331819)
- [perfluorooctane sulfonic acid co-treated with Cellulose] results in increased expression of CALML4 mRNA (PMID 36331819)
- [perfluorooctane sulfonic acid co-treated with Cellulose] results in decreased expression of CALR mRNA (PMID 36331819)
- [perfluorooctane sulfonic acid co-treated with Cellulose] results in decreased expression of CALU mRNA (PMID 36331819)
- [perfluorooctane sulfonic acid co-treated with Cellulose] results in decreased expression of CAMK1D mRNA (PMID 36331819)
- [perfluorooctane sulfonic acid co-treated with Cellulose] results in decreased expression of CAMK2B mRNA (PMID 36331819)
- [perfluorooctane sulfonic acid co-treated with Cellulose] results in decreased expression of CAMK2N2 mRNA (PMID 36331819)
- [perfluorooctane sulfonic acid co-treated with Cellulose] results in decreased expression of CAMTA2 mRNA (PMID 36331819)
- [perfluorooctane sulfonic acid co-treated with Cellulose] results in decreased expression of CANT1 mRNA (PMID 36331819)
- [perfluorooctane sulfonic acid co-treated with Cellulose] results in decreased expression of CANX mRNA (PMID 36331819)
- [perfluorooctane sulfonic acid co-treated with Cellulose] results in increased expression of CAPG mRNA (PMID 36331819)
- [perfluorooctane sulfonic acid co-treated with Cellulose] results in increased expression of CAPN1 mRNA (PMID 36331819)
- [perfluorooctane sulfonic acid co-treated with Cellulose] results in decreased expression of CAPN15 mRNA (PMID 36331819)
